ModelSEED biochemistry: compounds

1-(1,2-saturated alkyl)-2-acyl-sn-glycero-3-phosphoethanolamine (cpd40533): formula C8H16NO7PR2, charge 0; SMILES *CCOC[C@H](COP(=O)([O-])OCC[NH3+])OC(*)=O; synonyms 1-(1,2-saturated alkyl)-2-acyl-sn-glycero-3-phosphoethanolamine zwitterion; 1-(CH2CH2R)-2-(COR)-sn-glycero-3-phosphoethanolamine zwitterion; 1-alpha-CH2-beta-CH2-containing-alkyl-2-acyl-sn-glycero-3-phosphoethanolamine zwitterion; ChEBI 75028; reaction: O2 + 2 H+ + 1-(1,2-saturated alkyl)-2-acyl-sn-glycero-3-phosphoethanolamine + 2 Fe(II)-[cytochrome b5] <=> 2 H2O + 1-O-(1Z-alkenyl)-2-acyl-sn-glycero-3-phosphoethanolamine + 2 Fe(III)-[cytochrome b5] (rxn49517)
1-tetradecanoyl-2-hexadecanoyl-sn-glycero-3-phosphocholine (cpd40535): formula C38H76NO8P, charge 0; SMILES CCCCCCCCCCCCCCCC(=O)O[C@H](COC(=O)CCCCCCCCCCCCC)COP(=O)([O-])OCC[N+](C)(C)C; InChIKey RFVFQQWKPSOBED-PSXMRANNSA-N; synonyms (2R)-2-(hexadecanoyloxy)-3-(tetradecanoyloxy)propyl 2-(trimethylazaniumyl)ethyl phosphate; 1-Myristoyl-2-palmitoylphosphatidylcholine; 1-myristoyl-2-palmitoyl-GPC; 1-myristoyl-2-palmitoyl-GPC (14:0/16:0); 1-tetradecanoyl-2-hexadecanoylphosphatidylcholine; GPC(14:0/16:0); MPPC; PC(14:0/16:0); ChEBI 75062; reaction: Palmitoyl-CoA + 1-14:0-2-lysophosphatidylcholine <=> CoA + 1-tetradecanoyl-2-hexadecanoyl-sn-glycero-3-phosphocholine (rxn50697)
1-acyl-2-(5Z,8Z,11Z,14Z-eicosatetraenoyl)-sn-glycero-3-phospho-L-serine (cpd40537): formula C27H42NO10PR, charge -1; SMILES *C(=O)OC[C@H](COP(=O)([O-])OC[C@H]([NH3+])C(=O)[O-])OC(=O)CCC/C=C\C/C=C\C/C=C\C/C=C\CCCCC; synonyms 1-acyl-2-(5Z,8Z,11Z,14Z)-eicosatetraenoyl-sn-glycero-3-phosphoserine(1-); 1-acyl-2-(5Z,8Z,11Z,14Z)-eicosatetraenoylphosphatidylserine(1-); 1-acyl-2-(5Z,8Z,11Z,14Z)-icosatetraenoyl-sn-glycero-3-phosphoserine(1-); 1-acyl-2-(5Z,8Z,11Z,14Z)-icosatetraenoylphosphatidylserine(1-); ChEBI 75065; reaction: Arachidonyl-CoA + a 1-acyl-sn-glycero-3-phospho-L-serine <=> CoA + 1-acyl-2-(5Z,8Z,11Z,14Z-eicosatetraenoyl)-sn-glycero-3-phospho-L-serine (rxn50678)
1-acyl-2-(9Z,12Z-octadecadienoyl)-sn-glycero-3-phospho-L-serine (cpd40538): formula C25H42NO10PR, charge -1; SMILES *C(=O)OC[C@H](COP(=O)([O-])OC[C@H]([NH3+])C(=O)[O-])OC(=O)CCCCCCC/C=C\C/C=C\CCCCC; synonyms 1-acyl-2-(9Z,12Z)-octadecadienoyl-sn-glycero-3-phosphoserine(1-); 1-acyl-2-(9Z,12Z)-octadecadienoylphosphatidylserine(1-); ChEBI 75066; reaction: Linoleoyl-CoA + a 1-acyl-sn-glycero-3-phospho-L-serine <=> CoA + 1-acyl-2-(9Z,12Z-octadecadienoyl)-sn-glycero-3-phospho-L-serine (rxn50677)
1-(9Z)-octadecenoyl-2-dodecanoyl-sn-glycero-3-phosphate (cpd40541): formula C33H61O8P, charge -2; SMILES CCCCCCCC/C=C\CCCCCCCC(=O)OC[C@H](COP(=O)([O-])[O-])OC(=O)CCCCCCCCCCC; InChIKey JKNXYEIOFCBSHD-AHVPQQLLSA-L; synonyms (2R)-2-(dodecanoyloxy)-3-[(9Z)-octadec-9-enoyloxy]propyl phosphate; 1-(9Z)-octadecenoyl-2-dodecanoyl-sn-glycero-3-phosphate(2-); 1-(9Z)-octadecenoyl-2-dodecanoylphosphatidate(2-); PA (18:1(omega-9)/12:0)(2-); ChEBI 75076; reaction: 1-Acyl-sn-glycerol 3-phosphate + Lauroyl-CoA <=> CoA + 1-(9Z)-octadecenoyl-2-dodecanoyl-sn-glycero-3-phosphate (rxn50681)
1-(9Z)-octadecenoyl-2-nonadecanoyl-sn-glycero-3-phosphate (cpd40542): formula C40H75O8P, charge -2; SMILES CCCCCCCC/C=C\CCCCCCCC(=O)OC[C@H](COP(=O)([O-])[O-])OC(=O)CCCCCCCCCCCCCCCCCC; InChIKey UNOREBDSQVPLRN-CFFKTVTHSA-L; synonyms (2R)-2-(nonadecanoyloxy)-3-[(9Z)-octadec-9-enoyloxy]propyl phosphate; 1-(9Z)-octadecenoyl-2-nonadecanoyl-3-sn-phosphatidate(2-); 1-(9Z)-octadecenoyl-2-nonadecanoyl-sn-glycero-3-phosphate(2-); PA 18:1(omega-9)/19:0(2-); ChEBI 75104; reaction: 1-Acyl-sn-glycerol 3-phosphate + nonadecanoyl-CoA <=> CoA + 1-(9Z)-octadecenoyl-2-nonadecanoyl-sn-glycero-3-phosphate (rxn50682)
a 1-acyl-2-(9Z-octadecenoyl)-sn-glycero-3-phospho-(1D-myo-inositol) (cpd40543): formula C28H49O13PR, charge -1; SMILES *C(=O)OC[C@H](COP(=O)([O-])O[C@@H]1[C@H](O)[C@H](O)[C@@H](O)[C@H](O)[C@H]1O)OC(=O)CCCCCCC/C=C\CCCCCCCC; synonyms 1-acyl-2-(9Z)-octadecenoyl-3-myo-phosphatidyl-1D-mio-inositol(1-); 1-acyl-2-(9Z)-octadecenoyl-myo-glycero-3-phospho-1D-mio-inositol(1-); ChEBI 75116; reaction: Oleoyl-CoA + 1-Acylglycerophosphoinositol <=> CoA + a 1-acyl-2-(9Z-octadecenoyl)-sn-glycero-3-phospho-(1D-myo-inositol) (rxn50689)
1-(9Z)-octadecenoyl-2-(11Z)-octadecenoyl-sn-glycero-3-phosphate (cpd40544): formula C39H71O8P, charge -2; SMILES CCCCCC/C=C\CCCCCCCCCC(=O)O[C@H](COC(=O)CCCCCCC/C=C\CCCCCCCC)COP(=O)([O-])[O-]; InChIKey WXGVPSHYGAKQHX-YFPMXLMLSA-L; synonyms (2R)-2-[(11Z)-octadec-11-enoyloxy]-3-[(9Z)-octadec-9-enoyloxy]propyl phosphate; 1-(9Z)-octadecenoyl-2-(11Z)-octadecenoyl-sn-glycero-3-phosphate(2-); PA(18:1(omega-9)/18:1(omega-7))(2-); ChEBI 75122; reaction: 1-Acyl-sn-glycerol 3-phosphate + (Z)-11-octadecenoic acyl-CoA <=> CoA + 1-(9Z)-octadecenoyl-2-(11Z)-octadecenoyl-sn-glycero-3-phosphate (rxn50684)
(6Z)-octadecenoyl-CoA (cpd40545): formula C39H64N7O17P3S, charge -4; SMILES CCCCCCCCCCC/C=C\CCCCC(=O)SCCNC(=O)CCNC(=O)[C@H](O)C(C)(C)COP(=O)([O-])OP(=O)([O-])OC[C@H]1O[C@@H](n2cnc3c(N)ncnc32)[C@H](O)[C@@H]1OP(=O)([O-])[O-]; InChIKey BHTGEVYSRPHECT-AMGQQMSVSA-J; synonyms 3'-phosphonatoadenosine 5'-{3-[(3R)-3-hydroxy-2,2-dimethyl-4-({3-[(2-{[(6Z)-octadec-11-enoyl]sulfanyl}ethyl)amino]-3-oxopropyl}amino)-4-oxobutyl] diphosphate}; 6cis-octadecenoyl-CoA(4-); C18:1(omega-12)-CoA(4-); ChEBI 75123; reaction: 1-Acyl-sn-glycerol 3-phosphate + (6Z)-octadecenoyl-CoA <=> CoA + 1-(9Z)-octadecenoyl-2-(6Z)-octadecenoyl-sn-glycero-3-phosphate (rxn50685)
1-(9Z)-octadecenoyl-2-(6Z)-octadecenoyl-sn-glycero-3-phosphate (cpd40546): formula C39H71O8P, charge -2; SMILES CCCCCCCC/C=C\CCCCCCCC(=O)OC[C@H](COP(=O)([O-])[O-])OC(=O)CCCC/C=C\CCCCCCCCCCC; InChIKey ZMGRHCLBKXXQTN-KTIVZMCLSA-L; synonyms (2R)-2-[(6Z)-octadec-6-enoyloxy]-3-[(9Z)-octadec-9-enoyloxy]propyl phosphate; 1-(9Z)-octadecenoyl-2-(6Z)-octadecenoyl-3-sn-phosphatidate(2-); 1-(9Z)-octadecenoyl-2-(6Z)-octadecenoyl-sn-glycero-3-phosphate(2-); PA(18:1(omega-9)/18:1(omega-12))(2-); ChEBI 75124; reaction: 1-Acyl-sn-glycerol 3-phosphate + (6Z)-octadecenoyl-CoA <=> CoA + 1-(9Z)-octadecenoyl-2-(6Z)-octadecenoyl-sn-glycero-3-phosphate (rxn50685)
1'-[1-acyl-2-(9Z)-octadecenoyl-sn-glycero-3-phospho],3'-[1-acyl,2-hydroxy-sn-glycero-3-phospho]-glycerol (cpd40548): formula C29H50O16P2R2, charge -2; SMILES *C(=O)OC[C@@H](O)COP(=O)([O-])OCC(O)COP(=O)([O-])OC[C@@H](COC(*)=O)OC(=O)CCCCCCC/C=C\CCCCCCCC; synonyms 2-(9Z)-octadecenoyl-2'-monolysocardiolipin(2-); 2-oleoyl-MLCL(2-); ChEBI 75139; reaction: Oleoyl-CoA + 1',3'-bis-[1-acyl-sn-glycero-3-phospho]-glycerol <=> CoA + 1'-[1-acyl-2-(9Z)-octadecenoyl-sn-glycero-3-phospho],3'-[1-acyl,2-hydroxy-sn-glycero-3-phospho]-glycerol (rxn50687)
1'-[1,2-diacyl-sn-glycero-3-phospho],3'-[1-acyl,2-(9Z)-octadecenoyl-sn-glycero-3-phospho]-glycerol (cpd40549): formula C30H49O17P2R3, charge -2; SMILES *C(=O)OC[C@H](COP(=O)([O-])OCC(O)COP(=O)([O-])OC[C@@H](COC(*)=O)OC(=O)CCCCCCC/C=C\CCCCCCCC)OC(*)=O; synonyms 1-1'-diacyl-2-acyl-2'-(9Z)-octadecenoyl-cardiolipin(2-); 1-1'-diacyl-2-acyl-2'-oleoylcardiolipin(2-); ChEBI 75140; reaction: Oleoyl-CoA + 1'-[1,2-diacyl-sn-glycero-3-phospho],3'-[1-acyl-sn-glycero-3-phospho]-glycerol <=> CoA + 1'-[1,2-diacyl-sn-glycero-3-phospho],3'-[1-acyl,2-(9Z)-octadecenoyl-sn-glycero-3-phospho]-glycerol (rxn50686)
1-hexadecanoyl-2-dodecanoyl-sn-glycero-3-phospho-(1D-myo-inositol) (cpd40550): formula C37H70O13P, charge -1; SMILES CCCCCCCCCCCCCCCC(=O)OC[C@H](COP(=O)([O-])O[C@@H]1[C@H](O)[C@H](O)[C@@H](O)[C@H](O)[C@H]1O)OC(=O)CCCCCCCCCCC; InChIKey OOIYGIBLKJXABS-AVVBPMCPSA-M; synonyms (2R)-2-(dodecanoyloxy)-3-(hexadecanoyloxy)propyl (1S,2R,3R,4S,5S,6R)-2,3,4,5,6-pentahydroxycyclohexyl phosphate; 1-hexadecanoyl-2-dodecanoyl-sn-3-phosphatidylinositol(1-); 1-hexadecanoyl-2-dodecanoyl-sn-glycero-3-phospho-1D-myo-inositol(1-); PI(16:0/12:0)(1-); ChEBI 75160; reaction: Lauroyl-CoA + 1-16:0-2-lysophosphatidylinositol <=> CoA + 1-hexadecanoyl-2-dodecanoyl-sn-glycero-3-phospho-(1D-myo-inositol) (rxn50693)
1-tetradecanoyl-2-(9Z-octadecenoyl)-sn-glycero-3-phospho-(1'-sn-glycerol) (cpd40551): formula C38H72O10P, charge -1; SMILES CCCCCCCC/C=C\CCCCCCCC(=O)O[C@H](COC(=O)CCCCCCCCCCCCC)COP(=O)([O-])OC[C@@H](O)CO; InChIKey GKSUEOBCMJKHAW-XONOHRBRSA-M; synonyms 1-tetradecanoyl-2-(9Z)-octadecenoyl-sn-3-phosphatidylglycerol(1-); 1-tetradecanoyl-2-(9Z)-octadecenoyl-sn-glycero-3-phospho-(1'-sn-glycerol)(1-); PC(14:0/18:1)(omega-9)(1-); ChEBI 75161; reaction: Oleoyl-CoA + 1-acyl-sn-glycero-3-phosphoglycerol (n-C14:0) <=> CoA + 1-tetradecanoyl-2-(9Z-octadecenoyl)-sn-glycero-3-phospho-(1'-sn-glycerol) (rxn50694)
1-acyl-2-(9Z-octadecenoyl)-sn-glycero-3-phospho-(1'-sn-glycerol) (cpd40552): formula C25H45O10PR, charge -1; SMILES *C(=O)OC[C@H](COP(=O)([O-])OC[C@@H](O)CO)OC(=O)CCCCCCC/C=C\CCCCCCCC; synonyms 1-acyl-2-(9Z)-octadecenoyl-3-sn-phosphatidylglycerol(1-); 1-acyl-2-(9Z)-octadecenoyl-sn-glycero-3-phospho-(1'-sn-glycerol)(1-); 1-acyl-2-(9Z)-octadecenoyl-sn-glycero-3-phosphoglycerol(1-); ChEBI 75173; reaction: Oleoyl-CoA + 1-acyl-sn-glycero-3-phospho-(1'-sn-glycerol) <=> CoA + 1-acyl-2-(9Z-octadecenoyl)-sn-glycero-3-phospho-(1'-sn-glycerol) (rxn50688)
1'-[1-acyl-2-dodecanoyl-sn-glycero-3-phospho],3'-[1-acyl,2-hydroxy-sn-glycero-3-phospho]-glycerol (cpd40553): formula C23H40O16P2R2, charge -2; SMILES *C(=O)OC[C@@H](O)COP(=O)([O-])OCC(O)COP(=O)([O-])OC[C@@H](COC(*)=O)OC(=O)CCCCCCCCCCC; synonyms 1-1'-diacyl-2-lauroyl-2'-monolysocardiolipin(2-); Lauroyl-MLCL(2-); ChEBI 75201; reaction: Lauroyl-CoA + 1',3'-bis-[1-acyl-sn-glycero-3-phospho]-glycerol <=> CoA + 1'-[1-acyl-2-dodecanoyl-sn-glycero-3-phospho],3'-[1-acyl,2-hydroxy-sn-glycero-3-phospho]-glycerol (rxn50701)
1'-[1,2-diacyl-sn-glycero-3-phospho],3'-[1-acyl,2-dodecanoyl-sn-glycero-3-phospho]-glycerol (cpd40554): formula C24H39O17P2R3, charge -2; SMILES *C(=O)OC[C@H](COP(=O)([O-])OCC(O)COP(=O)([O-])OC[C@@H](COC(*)=O)OC(=O)CCCCCCCCCCC)OC(*)=O; synonyms 1-1'-diacyl-2-acyl-2'-dodecanoylcardiolipin(2-); lauroyl-CL(2-); ChEBI 75203; reaction: Lauroyl-CoA + 1'-[1,2-diacyl-sn-glycero-3-phospho],3'-[1-acyl-sn-glycero-3-phospho]-glycerol <=> CoA + 1'-[1,2-diacyl-sn-glycero-3-phospho],3'-[1-acyl,2-dodecanoyl-sn-glycero-3-phospho]-glycerol (rxn50700)
1'-[1,2-diacyl-sn-glycero-3-phospho],3'-[1-acyl,2-(9Z,12Z)-octadecadienoyl-sn-glycero-3-phospho]-glycerol (cpd40555): formula C30H47O17P2R3, charge -2; SMILES *C(=O)OC[C@H](COP(=O)([O-])OCC(O)COP(=O)([O-])OC[C@@H](COC(*)=O)OC(=O)CCCCCCC/C=C\C/C=C\CCCCC)OC(*)=O; synonyms 1-1'-diacyl-2-acyl-2'-(9Z,12Z)-octadecadienoylcardiolipin(2-); linoleoyl-CL(2-); ChEBI 75205; reaction: Linoleoyl-CoA + 1'-[1,2-diacyl-sn-glycero-3-phospho],3'-[1-acyl-sn-glycero-3-phospho]-glycerol <=> CoA + 1'-[1,2-diacyl-sn-glycero-3-phospho],3'-[1-acyl,2-(9Z,12Z)-octadecadienoyl-sn-glycero-3-phospho]-glycerol (rxn50699)
1'-[1-acyl-2-hexadecanoyl-sn-glycero-3-phospho],3'-[1-acyl,2-hydroxy-sn-glycero-3-phospho]-glycerol (cpd40556): formula C27H48O16P2R2, charge -2; SMILES *C(=O)OC[C@@H](O)COP(=O)([O-])OCC(O)COP(=O)([O-])OC[C@@H](COC(*)=O)OC(=O)CCCCCCCCCCCCCCC; synonyms 1-1'-diacyl-2-hexadecanoyl-2'-monolysocardiolipin(2-); 2-hexadecanoyl-2'-monolysocardiolipin(2-); ChEBI 75207; reaction: Palmitoyl-CoA + 1',3'-bis-[1-acyl-sn-glycero-3-phospho]-glycerol <=> CoA + 1'-[1-acyl-2-hexadecanoyl-sn-glycero-3-phospho],3'-[1-acyl,2-hydroxy-sn-glycero-3-phospho]-glycerol (rxn50703)
1'-[1-acyl-2-octadecanoyl-sn-glycero-3-phospho],3'-[1-acyl,2-hydroxy-sn-glycero-3-phospho]-glycerol (cpd40557): formula C29H52O16P2R2, charge -2; SMILES *C(=O)OC[C@@H](O)COP(=O)([O-])OCC(O)COP(=O)([O-])OC[C@@H](COC(*)=O)OC(=O)CCCCCCCCCCCCCCCCC; synonyms 1-1'-diacyl-2-octadecanoyl-monolysocardiolipin(2-); 2-octadecanoyl-2'-monolysocardiolipin(2-); ChEBI 75208; reaction: strcoa + 1',3'-bis-[1-acyl-sn-glycero-3-phospho]-glycerol <=> CoA + 1'-[1-acyl-2-octadecanoyl-sn-glycero-3-phospho],3'-[1-acyl,2-hydroxy-sn-glycero-3-phospho]-glycerol (rxn50704)